5-Phospho-terminated-DNAs (cpd22159) in ModelSEED biochemistry

formula C5H7O9P2R2, charge -3; SMILES *OP(=O)([O-])O[C@H]1C[C@H](*)O[C@@H]1COP(=O)([O-])[O-]

Synonyms: a 5'-phospho terminated DNA; an DNA with 5'-terminal-phosphate

MetaCyc 5-Phospho-terminated-DNAs

Formed in:
- H2O + DNA-N <=> H+ + 3-Hydroxy-Terminated-DNAs + 5-Phospho-terminated-DNAs (rxn17819, EC 3.1.21.7)
- H2O + DNA-With-Cyclobutane-Pyrimidine-Dimers <=> 5-Phospho-terminated-DNAs (rxn17824, EC 3.1.25.1)
- H2O + G-5-prime-PP-5-prime-DNA <=> 2 H+ + GMP + 5-Phospho-terminated-DNAs (rxn40817, EC 3.1.11.8)
- DNA-containing-abasic-Sites <=> H+ + 3-terminal-unsaturated-sugars + 5-Phospho-terminated-DNAs (rxn41095, EC 4.2.99.18)
- H2O + A-5-prime-PP-5-prime-DNA <=> AMP + 3 H+ + 5-Phospho-terminated-DNAs (rxn44802)
- H2O + a deoxyinosine in DNA <=> H+ + 5-Phospho-terminated-DNAs + a deoxyinosine-[DNA]-3'-hydroxyl (rxn57121)
- H2O + Damaged-DNA-Pyrimidine <=> 5-Phospho-terminated-DNAs + 4-keto-2-pentenal + 3-Prime-Phosphate-Terminated-DNAs + Modified-Bases (rxn57315)
- H2O + Damaged-DNA-Pyrimidine <=> H+ + 3-terminal-unsaturated-sugars + 5-Phospho-terminated-DNAs + Modified-Bases (rxn58585)
- a 5'-deoxyribose-5-phosphate-[DNA] <=> H+ + 5-Phospho-terminated-DNAs + 4-hydroxy-2-pentenal-5-phosphate (rxn58708)
- H2O + a uracil in DNA (I) <=> H+ + Uracil + 3-terminal-unsaturated-sugars + 5-Phospho-terminated-DNAs (rxn59648)
- H2O + DNA-With-GO <=> 2 H+ + 8-Oxoguanine + 5-Phospho-terminated-DNAs + 4-keto-2-pentenal + 3-Prime-Phosphate-Terminated-DNAs (rxn59861)
- H2O + a purine base lesion in DNA <=> 5-Phospho-terminated-DNAs + 4-keto-2-pentenal + 3-Prime-Phosphate-Terminated-DNAs + Modified-Bases (rxn60413)
- H2O + DNA-containing-diamino-hydro-formamidops <=> 2 H+ + 2,6-Diamino-4-hydroxy-5-(N-methyl)formamidopyrimidine + 5-Phospho-terminated-DNAs + 4-keto-2-pentenal + 3-Prime-Phosphate-Terminated-DNAs (rxn60515)
Consumed in:
- 3 H+ + 5-Phospho-terminated-DNAs + DNA-Ligase-L-lysine-adenylate <=> BCCP-monomers + A-5-prime-PP-5-prime-DNA (rxn41528)
- ADP + 3-Hydroxy-Terminated-DNAs + 5-Phospho-terminated-DNAs <=> Phosphate + AMP + DNA-N (rxn42642, EC 6.5.1.7)
- NAD + 3-Hydroxy-Terminated-DNAs + 5-Phospho-terminated-DNAs <=> AMP + H+ + Nicotinamide ribonucleotide + DNA-N (rxn42778, EC 6.5.1.2, 6.5.1.6)
- 2 H+ + 5-Phospho-terminated-DNAs + DNA-Ligase-L-lysine-guanylate <=> BCCP-monomers + G-5-prime-PP-5-prime-DNA (rxn43393)
- ATP + 3-Hydroxy-Terminated-DNAs + 5-Phospho-terminated-DNAs <=> PPi + AMP + DNA-N (rxn44587, EC 6.5.1.1)
- GTP + 3-Hydroxy-Terminated-DNAs + 5-Phospho-terminated-DNAs <=> PPi + GMP + DNA-N (rxn47612)